rbp4l (ZFIN:ZDB-GENE-030131-7591)
GO-CAM causal activity model. Organism: Danio rerio.

Annotated activities:
- rbp4l acts causally upstream of or within retina development in camera-type eye [mutant phenotype: PMID 19748496]